Organism: Homo sapiens
Source: HGNC, mainclass

Members (12):
- CHD3, CHD4, CHD5, HDAC1, HDAC2, MBD2, MBD3, MTA1, MTA2, MTA3, RBBP4, RBBP7

Category: NuRD complex subunits